EC 2.7.1.33: pantothenate kinase (BRENDA) (part 5 of 6)

Protein in Rattus norvegicus: studied in [Brown 1959, Halvorsen 1986]; male Wistar [Abiko 1972]; male Wistar; on normal or clofibrate enriched diet [Halvorsen 1982]; Sprague-Dawley [Fisher 1985a, Fisher 1985b]; Pank4 (Q923S8) [Li 2005]
Natural substrates and products in Rattus norvegicus: ATP + D-pantothenate -> ADP + D-4'-phosphopantothenate [Brown 1959, Fisher 1985a]; ATP + D-pantothenate -> ADP + D-4'-phosphopantothenate (first and rate-controlling reaction of CoA-biosynthesis) [Abiko 1972]
Substrates and products in Rattus norvegicus: ATP + (R)-pantothenate -> ADP + (R)-4'-phosphopantothenate [Abiko 1972, Fisher 1985a, Li 2005]; ATP + D-pantothenate -> ADP + D-4'-phosphopantothenate (D-configuration of 2'-hydroxyl group in pantothenate molecule is essential for functional interaction with enzyme) [Abiko 1972]; ATP + D-pantothenate -> ADP + D-4'-phosphopantothenate [Halvorsen 1982, Fisher 1985b, Halvorsen 1986]
Cofactors in Rattus norvegicus: ATP [Li 2005]
Metals and ions in Rattus norvegicus: Mg2+ [Brown 1959, Halvorsen 1982, Fisher 1985b]; Mg2+ (requirement, active substrate: MgATP-complex) [Abiko 1972, Fisher 1985a]; Mg2+ (Km-value: 0.6 mM) [Fisher 1985a]; nonspecific activation by anions in triethanolamine buffer, pH 7, mostly dicarboxylic acids, not citrate or diphosphate [Fisher 1985a]
Activators (+) in Rattus norvegicus: no activation by L-carnitine [Fisher 1985b]
Inhibitors (-) in Rattus norvegicus: 2'-Ketopantetheine [Abiko 1972]; CoA (strong) [Abiko 1972]; dephospho-CoA [Abiko 1972, Halvorsen 1982, Fisher 1985a]; L-Pantothenate [Abiko 1972]; pantetheine 4'-phosphate (strong) [Abiko 1972]; pantothenoylcysteine 4'-phosphate (strong) [Abiko 1972]; acetyl-CoA [Halvorsen 1982, Fisher 1985a, Halvorsen 1986]; acyl-CoA-esters (long-chain acyl-CoAs less efficient than short-chain ester) [Halvorsen 1982]; Arachidonoyl-CoA [Halvorsen 1982]; CoA [Halvorsen 1982]; malonyl-CoA [Halvorsen 1982]; octanoyl-CoA [Halvorsen 1982]; oleoyl-CoA [Halvorsen 1982]; palmitoyl-CoA [Halvorsen 1982, Fisher 1985a]; propionyl-CoA [Halvorsen 1982]; acyl-CoA-esters [Fisher 1985a]; ATP (free form) [Fisher 1985a]; citrate [Fisher 1985a]; CoA (not reversible by D-carnitine, acetyl-L-carnitine or other carnitine analogs; reversible by L-carnitine) [Fisher 1985a]; diphosphate [Fisher 1985a]; not inhibitory: Mg2+, NADP+; not inhibitory: NAD+ [Fisher 1985a]; CoA (feed-back inhibition; in vitro; reversible by L-carnitine) [Fisher 1985b]; CoA (inhibits isoform A stronger than isoform B) [Halvorsen 1986]
KM in Rattus norvegicus: 0.011 mM for pantothenate (pH 6.1, 37°C) [Abiko 1972]; 1 mM for ATP (pH 6.1, 37°C) [Abiko 1972]; 1 mM for ATP (ATP in form of MgATP2-) [Abiko 1972]; 0.016 mM for pantothenate (pH 6.1, 37°C) [Halvorsen 1982]; 0.018 mM for pantothenate (pH 7.0, 37°C) [Fisher 1985a]; 0.6 mM for ATP (pH 7.0, 37°C) [Fisher 1985a]; 0.6 mM for ATP (ATP in form of MgATP2-) [Fisher 1985a]
Specific activity in Rattus norvegicus: 0.0041 µmol/min/mg (pH 6.1, 37°C) [Abiko 1972]; 0.0012 µmol/min/mg (pH 6.1, 37°C) [Halvorsen 1982]; 0.00171 µmol/min/mg (pH 7.0, 37°C) [Fisher 1985a]; specific activity in various tissues per mg wet weight [Fisher 1985b]
Localisation in Rattus norvegicus: cytosol [Brown 1959, Abiko 1972, Halvorsen 1982, Fisher 1985b]; cytoplasm [Li 2005]
Source tissue in Rattus norvegicus: kidney [Brown 1959, Fisher 1985b]; liver [Brown 1959, Abiko 1972, Halvorsen 1982, Fisher 1985b, Halvorsen 1986]; heart (ventricular muscle) [Fisher 1985a]; brain [Fisher 1985b]; heart [Fisher 1985b]; distribution in different tissues [Fisher 1985b]; muscle [Li 2005]
pH optimum in Rattus norvegicus: 5.9-6.3 [Abiko 1972]; 6.1 [Halvorsen 1982]; 6-9 (broad, highest activity in 50 mM phosphate buffer) [Fisher 1985a]
pI in Rattus norvegicus: 5.1 (isoelectric focusing, isoform B) [Halvorsen 1986]; 5.7 (isoelectric focusing, isoform A) [Halvorsen 1986]
Stability in Rattus norvegicus: ATP and/or sucrose stabilize during purification [Abiko 1972]; considerably unstable independent of the degree of purity [Abiko 1972]; highly unstable upon purification, e.g. successive chromatography [Fisher 1985a]; thiol reducing agents stabilize enzyme in solution [Fisher 1985a]
Storage in Rattus norvegicus: -20°C, above 3 mg protein/ml, more than 1 week [Abiko 1972]; 4°C, above 3 mg protein/ml, 4 days [Abiko 1972]; -65°C, 3 mg partially purified protein/ml, at least 4 months [Fisher 1985a]
Cloning in Rattus norvegicus: expressed in Escherichia coli [Li 2005]
Purification in Rattus norvegicus: partial [Brown 1959]
Names used in Rattus norvegicus: PanK4 [Li 2005]; pantothenate kinase 4 [Li 2005]

Protein in Entamoeba histolytica: EHI_183060 (B1N2P3) [Nurkanto 2018]
Natural substrates and products in Entamoeba histolytica: ATP + (R)-pantothenate -> ADP + (R)-4'-phosphopantothenate [Nurkanto 2018]; CTP + (R)-pantothenate -> CDP + (R)-4'-phosphopantothenate [Nurkanto 2018]; dATP + (R)-pantothenate -> dADP + (R)-4'-phosphopantothenate [Nurkanto 2018]; GTP + (R)-pantothenate -> GDP + (R)-4'-phosphopantothenate [Nurkanto 2018]; polyphosphate(n) + (R)-pantothenate -> polyphosphate(n-1) + (R)-4'-phosphopantothenate [Nurkanto 2018]; UTP + (R)-pantothenate -> UDP + (R)-4'-phosphopantothenate [Nurkanto 2018]
Substrates and products in Entamoeba histolytica: EhPanK utilizes various nucleoside triphosphates, ATP, CTP, GTP, UTP, dATP, and polyphosphates, as well as deoxynucleotides as phosphoryl donors, with ATP being the best phosphate donor [Nurkanto 2018]
Metals and ions in Entamoeba histolytica: Ca2+ (results in 17.0% activity compard to Mg2+) [Nurkanto 2018]; Co2+ (results in 74.2% activity compard to Mg2+) [Nurkanto 2018]; Cu2+ (results in 84.3% activity compard to Mg2+) [Nurkanto 2018]; Fe2+ (results in 72.8% activity compard to Mg2+) [Nurkanto 2018]; Li+ (results in 34.5% activity compard to Mg2+) [Nurkanto 2018]; Mg2+ (reuqired) [Nurkanto 2018]; Mg2+ (best cation) [Nurkanto 2018]; Mn2+ (results in 83.2% activity compard to Mg2+) [Nurkanto 2018]; EhPanK shows an absolute requirement for a free bivalent metal cofactor, with Mg2+ as the preferred cation. No activity with Ni2+, Na+, and K+ [Nurkanto 2018]; Zn2+ (results in 3.9% activity compard to Mg2+) [Nurkanto 2018]
Inhibitors (-) in Entamoeba histolytica: acetyl-CoA (mixed-type inhibition versus pantothenate and ATP) [Nurkanto 2018]; cephaloridine [Nurkanto 2018]; CoA (competitive versus ATP, uncompetitive versus pantothenate) [Nurkanto 2018]; echinomycin [Nurkanto 2018]; erythromycin A [Nurkanto 2018]; fluorescamine [Nurkanto 2018]; gardimycin [Nurkanto 2018]; hygromycin A [Nurkanto 2018]; kasugamycin [Nurkanto 2018]; malonyl CoA (competitive versus ATP, uncompetitive versus pantothenate) [Nurkanto 2018]; inhibitor library screening and evaluation of cytotoxicity against human fibroblast MRC-5 cells. IC50 values for cytotoxicity against Entamoeba trophozoites and human MRC-5 cells, overview [Nurkanto 2018]; neomycin [Nurkanto 2018]; O-methylnanaomycin A [Nurkanto 2018]; rosamycin [Nurkanto 2018]; streptomycin [Nurkanto 2018]; teicoplanin [Nurkanto 2018]; tirandamycin A [Nurkanto 2018]; trichostatin A [Nurkanto 2018]
IC50 in Entamoeba histolytica: 0.0263 mM for teicoplanin (recombinant enzyme, pH 6.0, 37°C) [Nurkanto 2018]; 0.0492 mM for gardimycin (recombinant enzyme, pH 6.0, 37°C) [Nurkanto 2018]; 0.0778 mM for echinomycin (recombinant enzyme, pH 6.0, 37°C) [Nurkanto 2018]; 0.1313 mM for erythromycin A (recombinant enzyme, pH 6.0, 37°C) [Nurkanto 2018]; 0.1472 mM for neomycin (recombinant enzyme, pH 6.0, 37°C) [Nurkanto 2018]; 0.1554 mM for streptomycin (recombinant enzyme, pH 6.0, 37°C) [Nurkanto 2018]; 0.1657 mM for rosamycin (recombinant enzyme, pH 6.0, 37°C) [Nurkanto 2018]; 0.1937 mM for hygromycin A (recombinant enzyme, pH 6.0, 37°C) [Nurkanto 2018]; 0.2288 mM for tirandamycin A (recombinant enzyme, pH 6.0, 37°C) [Nurkanto 2018]; 0.2299 mM for cephaloridine (recombinant enzyme, pH 6.0, 37°C) [Nurkanto 2018]; 0.2541 mM for kasugamycin (recombinant enzyme, pH 6.0, 37°C) [Nurkanto 2018]; 0.2838 mM for O-methylnanaomycin A (recombinant enzyme, pH 6.0, 37°C) [Nurkanto 2018]; 0.3099 mM for trichostatin A (recombinant enzyme, pH 6.0, 37°C) [Nurkanto 2018]; 0.3464 mM for fluorescamine (recombinant enzyme, pH 6.0, 37°C) [Nurkanto 2018]
KM in Entamoeba histolytica: Michaelis-Menten kinetics. EhPanK exhibits hyperbolic saturation kinetics when assayed over the substrate range of 0.004-0.256 mM for pantothenate in the presence of 0.025-0.10 mM ATP and 0.001-0.10 mM ATP in the presence of 0.008-0.128 mM pantothenate [Nurkanto 2018]; 0.0414 mM for ATP (pH 6.0, 37°C, recombinant enzyme) [Nurkanto 2018]; 0.0532 mM for (R)-pantothenate (pH 6.0, 37°C, recombinant enzyme) [Nurkanto 2018]
Function in Entamoeba histolytica: malfunction (epigenetic gene silencing of PanK resulting in a significant reduction of PanK activity, intracellular CoA concentrations, and growth retardation in vitro, reinforcing the importance of this gene in Entamoeba histolytica) [Nurkanto 2018]; metabolism (four key enzymes are involved in the CoA pathway: pantothenate kinase (PanK, EC 2.7.1.33), bifunctional phosphopantothenate-cysteine ligase/decarboxylase (PPCS-PPCDC), phosphopantetheine adenylyltransferase (PPAT) and dephospho-CoA kinase (DPCK)) [Nurkanto 2018]
Localisation in Entamoeba histolytica: cytosol [Nurkanto 2018]
Source tissue in Entamoeba histolytica: trophozoite [Nurkanto 2018]
Variants in Entamoeba histolytica: epigenetic gene silencing of PanK resulting in a significant reduction of PanK activity, intracellular CoA concentrations, and growth retardation in vitro, reinforcing the importance of this gene in Entamoeba histolytica. In Pank-silenced cells, the genes encoding other enzymes involved in CoA biosynthesis are upregulated 1.2, 2.1, 3.0, and 5.2 fold for PPCS-PPCDC, PPAT, DPCK1, and DPCK2, respectively. Growth kinetic analysis [Nurkanto 2018]
pH optimum in Entamoeba histolytica: 6 (enzyme EhPanK is catalytically active in broad pH range) [Nurkanto 2018]
Temperature optimum in Entamoeba histolytica: 37 °C [Nurkanto 2018]
Stability in Entamoeba histolytica: enzyme EhPanK is robust [Nurkanto 2018]
Cloning in Entamoeba histolytica: gene EHI_183060, phylogenetic analysis, quantitative real-time PCR enzyme expression analysis, recombinant expression of Myc-tagged enzyme in Entamoeba histolytica strain HM-1:IMSS cl6, recombinant expression of His-tagged enzyme from pCOLD1-EhPanK in Escherichia coli strain BL21(DE3) cells [Nurkanto 2018]
Purification in Entamoeba histolytica: recombinant His-tagged enzyme from Escherichia coli strain BL21(DE3) cells by nickel affinity chromatography [Nurkanto 2018]
Application in Entamoeba histolytica: drug development (since Entamoeba histolytica PanK (EhPanK) is physiologically important and sufficiently divergent from its human orthologs, this enzyme represents an attractive target for the development of novel anti-amebic chemotherapies) [Nurkanto 2018]
Names used in Entamoeba histolytica: EhPAnK [Nurkanto 2018]; PanK [Nurkanto 2018]; pantothenate kinase 1 [Nurkanto 2018]

Protein in Corynebacterium ammoniagenes: studied in [Shimizu 1973]
Substrates and products in Corynebacterium ammoniagenes: ATP + (R)-pantothenate -> ADP + (R)-4'-phosphopantothenate [Shimizu 1973]; ATP + D-pantothenate -> ADP + D-4'-phosphopantothenate [Shimizu 1973]; GTP + pantothenate -> GDP + D-4'-phosphopantothenate (phosphorylation at 28% the rate of ATP) [Shimizu 1973]; ITP + pantothenate -> IDP + D-4'-phosphopantothenate (phosphorylation at 46% the rate of ATP) [Shimizu 1973]; pantetheine + ATP -> D-4'-phosphopantetheine + ADP [Shimizu 1973]; panthenoylcysteine + ATP -> D-4'-phosphopanthenoylcysteine + ADP [Shimizu 1973]; pantothenyl alcohol + ATP -> D-4'-phosphopantothenyl alcohol + ADP [Shimizu 1973]; UTP + pantothenate -> UDP + D-4'-phosphopantothenate (phosphorylation at 18% the rate of ATP) [Shimizu 1973]
Metals and ions in Corynebacterium ammoniagenes: Co2+ (activation, can replace Mg2+) [Shimizu 1973]; Mg2+ (Km-value: 1 mM) [Shimizu 1973]; Mg2+ (requirement, active substrate: MgATP-complex) [Shimizu 1973]; Mn2+ (activation, can replace Mg2+) [Shimizu 1973]; no activation by Ca2+, Cd2+, Ba2+, Pb2+, Fe2+ or Cu2+ [Shimizu 1973]; Ni2+ (activation, can replace Mg2+ with about 50% efficiency) [Shimizu 1973]; Zn2+ (activation, can replace Mg2+ with about 50% efficiency) [Shimizu 1973]
Inhibitors (-) in Corynebacterium ammoniagenes: ADP (not) [Shimizu 1973]; AlCl3 (strong) [Shimizu 1973]; Ba2+ [Shimizu 1973]; CoA [Shimizu 1973]; Cu2+ (strong) [Shimizu 1973]; D-pantothenate (substrate inhibition, above 0.5 mM) [Shimizu 1973]; dephospho-CoA [Shimizu 1973]; EDTA [Shimizu 1973]; Fe2+ (strong) [Shimizu 1973]; HgCl2 (strong) [Shimizu 1973]; no inhibition by 2,2'-dipyridyl, Ca2+, Cd2+, 3'-AMP, GTP, GDP, ITP, UTP; not inhibitory: 3',5'-ADP [Shimizu 1973]; Na2HAsO4 [Shimizu 1973]; NH4+ [Shimizu 1973]; pantetheine [Shimizu 1973]; pantetheine 4'-phosphate (weak) [Shimizu 1973]; pantothenic acid 4'-phosphate [Shimizu 1973]; pantothenoylcysteine 4'-phosphate (weak) [Shimizu 1973]; pantothenyl alcohol [Shimizu 1973]; Pb2+ [Shimizu 1973]
Ki in Corynebacterium ammoniagenes: 0.033 mM for CoA (reduced form, pH 6.5, 37°C) [Shimizu 1973]; 0.037 mM for pantetheine 4'-phosphate (pH 6.5, 37°C) [Shimizu 1973]; 0.067 mM for CoA (oxidized form, pH 6.5, 37°C) [Shimizu 1973]; 0.125 mM for pantothenic acid 4'-phosphate (pH 6.5, 37°C) [Shimizu 1973]
KM in Corynebacterium ammoniagenes: 0.035 mM for ATP (pH 6.5, 37°C) [Shimizu 1973]; 0.067 mM for pantothenate (pH 6.5, 37°C) [Shimizu 1973]; 1 mM for ATP (pH 6.5, 37°C) [Shimizu 1973]; 1 mM for ATP (ATP in form of MgATP2-) [Shimizu 1973]
Specific activity in Corynebacterium ammoniagenes: 0.034 µmol/min/mg (pH 6.5, 37°C) [Shimizu 1973]
Molecular weight in Corynebacterium ammoniagenes: 45000 Da (gel filtration) [Shimizu 1973]
pH optimum in Corynebacterium ammoniagenes: 6.5-7 [Shimizu 1973]
Temperature optimum in Corynebacterium ammoniagenes: 30-37 °C [Shimizu 1973]
pH stability in Corynebacterium ammoniagenes: 6.5 (t1/2: 10 min at 30°C) [Shimizu 1973]; 7 (10 min stable at 30°C) [Shimizu 1973]; 7.5 (90% of activity retained after 10 min at 30°C) [Shimizu 1973]; 8 (80% of activity retained after 10 min at 30°C) [Shimizu 1973]
Thermal stability in Corynebacterium ammoniagenes: 30 °C (10% to 20% loss of activity within 10 min at pH 7.5 to 8, 10 min stable at pH 7, t1/2: 10 min at pH 6.5) [Shimizu 1973]; 37 °C (10 min, 70% loss of activity) [Shimizu 1973]; 43 °C (10 min, inactivation) [Shimizu 1973]
Stability in Corynebacterium ammoniagenes: ATP and/or sucrose do not stabilize [Shimizu 1973]
Storage in Corynebacterium ammoniagenes: 4°C, 2 mg protein/ml in 0.01 M phosphate buffer, pH 7, inactivation within 4 days [Shimizu 1973]

Protein in Bacillus anthracis: coaX (Q81VX4) [Nicely 2007]; studied in [Paige 2008, Rowan 2009]
Natural substrates and products in Bacillus anthracis: type III PanK in the spore-forming Bacillus anthracis plays an essential role in the novel thiol/disulfide redox biology of this category A biodefense pathogen [Nicely 2007]; ATP + (R)-pantothenate -> ADP + (R)-4'-phosphopantothenate (coaX is essential for growth of Bacillus anthracis) [Paige 2008]
Substrates and products in Bacillus anthracis: ATP + (R)-pantothenate -> ADP + (R)-4'-phosphopantothenate [Nicely 2007]; pantothenate + ATP -> 4'-phosphopantothenate + ADP [Rowan 2009]; pantothenate + CTP -> 4'-phosphopantothenate + CDP [Rowan 2009]; pantothenate + dATP -> 4'-phosphopantothenate + dADP [Rowan 2009]; pantothenate + dCTP -> 4'-phosphopantothenate + dCDP [Rowan 2009]; pantothenate + dGTP -> 4'-phosphopantothenate + dGDP [Rowan 2009]; pantothenate + dTTP -> 4'-phosphopantothenate + dTDP [Rowan 2009]; pantothenate + UTP -> 4'-phosphopantothenate + UDP [Rowan 2009]
Cofactors in Bacillus anthracis: ATP [Nicely 2007]
Inhibitors (-) in Bacillus anthracis: the enzyme is not subject to feedback inhibition by CoASH [Nicely 2007]; 5'-deoxy-5'-(4-(beta-D-galactopyranosyloxymethyl)-1,2,3-triazol-1-yl)adenosine (competitive inhibitor with respect to ATP) [Rowan 2009]
Ki in Bacillus anthracis: 0.164 mM for 5'-deoxy-5'-(4-(beta-D-galactopyranosyloxymethyl)-1,2,3-triazol-1-yl)adenosine [Rowan 2009]
KM in Bacillus anthracis: 0.117 mM for dGTP [Rowan 2009]; 0.138 mM for dATP [Rowan 2009]; 0.51 mM for ATP [Rowan 2009]; 0.723 mM for dTTP [Rowan 2009]; 0.839 mM for dCTP [Rowan 2009]; 1.715 mM for UTP [Rowan 2009]; 1.759 mM for CTP [Rowan 2009]
kcat in Bacillus anthracis: 0.4 s-1 for dTTP [Rowan 2009]; 0.5 s-1 for dCTP [Rowan 2009]; 0.8 s-1 for dGTP [Rowan 2009]; 0.9 s-1 for dATP [Rowan 2009]; 1.5 s-1 for ATP [Rowan 2009]; 1.5 s-1 for CTP [Rowan 2009]; 1.7 s-1 for UTP [Rowan 2009]
kcat/KM in Bacillus anthracis: 0.5 mM-1 s-1 for dTTP [Rowan 2009]; 0.6 mM-1 s-1 for dCTP [Rowan 2009]; 0.9 mM-1 s-1 for CTP [Rowan 2009]; 1 mM-1 s-1 for UTP [Rowan 2009]; 2.9 mM-1 s-1 for ATP [Rowan 2009]; 6.5 mM-1 s-1 for dGTP [Rowan 2009]; 6.6 mM-1 s-1 for dATP [Rowan 2009]
Subunits in Bacillus anthracis: monomer (x-ray crystallography) [Nicely 2007]
Crystal structure in Bacillus anthracis: sitting drop vapour diffusion method using 24-26% ethylene glycol [Nicely 2007]; sitting-drop method. The crystal structure of Bacillus anthracis PanK is solved using multiwavelength anomalous dispersion data and refined at a resolution of 2.0 A [Nicely 2007]
Cloning in Bacillus anthracis: expressed in Escherichia coli strain C41(DE3) [Nicely 2007]
Purification in Bacillus anthracis: Ni-NTA column chromatography [Nicely 2007]
Names used in Bacillus anthracis: BaPanK [Nicely 2007]; PanK [Nicely 2007]; type III pantothenate kinase [Nicely 2007, Paige 2008]; CoaX [Paige 2008]; PanKBa [Paige 2008]; pantothenate kinase [Rowan 2009]

Protein in Aspergillus nidulans: panK (O93921) [Calder 1999]; studied in [Virga 2006]
Natural substrates and products in Aspergillus nidulans: ATP + (R)-pantothenate -> ADP + (R)-4'-phosphopantothenate (first step in coenzyme A biosynthesis) [Virga 2006]
Substrates and products in Aspergillus nidulans: ATP + (R)-pantothenate -> ADP + (R)-4'-phosphopantothenate [Virga 2006]
Cofactors in Aspergillus nidulans: ATP [Virga 2006]
Metals and ions in Aspergillus nidulans: Mg2+ [Virga 2006]
Inhibitors (-) in Aspergillus nidulans: acetyl-CoA (selective and strong, competitive to ATP) [Calder 1999]; (R)-4-(2,4-dihydroxy-3,3-dimethyl-butyrylamino)-butyric acid (80.6% inhibition at 0.1 mM, purified enzyme) [Virga 2006]; 2,4-dihydroxy-3,3-dimethyl N-(2-heptylcarbamoyl-ethyl)-butyramide (10.7% inhibition at 0.1 mM, purified enzyme) [Virga 2006]; 2,4-dihydroxy-3,3-dimethyl N-(2-isobutylcarbamoyl-ethyl)-butyramide (46.2% inhibition at 0.1 mM, purified enzyme) [Virga 2006]; 2,4-dihydroxy-3,3-dimethyl N-(2-pentylcarbamoyl-ethyl)-butyramide (12.6% inhibition at 0.1 mM, purified enzyme) [Virga 2006]; 2,4-dihydroxy-3,3-dimethyl N-(2-phenethylcarbamoyl-ethyl)-butyramide (59.5% inhibition at 0.1 mM, purified enzyme) [Virga 2006]; 2,4-dihydroxy-3,3-dimethyl N-(2-propylcarbamoylethyl)-butyramide (51.4% inhibition at 0.1 mM, purified enzyme) [Virga 2006]; 2,4-dihydroxy-3,3-dimethyl N-(2-[1-methyl-3-phenyl-propylcarbamoyl]-ethyl)-butyramide (40.7% inhibition at 0.1 mM, purified enzyme) [Virga 2006]; 2,4-dihydroxy-3,3-dimethyl N-(2-[2-(3,4-dimethoxy-phenyl)-ethylcarbamoyl]-ethyl)-butyramide (35.7% inhibition at 0.1 mM, purified enzyme) [Virga 2006]; 2,4-dihydroxy-3,3-dimethyl N-(2-[3,4,5-trimethoxy-benzylcarbamoyl]-ethyl)-butyramide (28.4% inhibition at 0.1 mM, purified enzyme) [Virga 2006]; 2,4-dihydroxy-3,3-dimethyl N-[2-(2,6,6-trimethylbicyclo[3.1.1]hept-3-ylcarbamoyl)-ethyl]-butyramide (71.9% inhibition at 0.1 mM, purified enzyme) [Virga 2006]; 2,4-dihydroxy-3,3-dimethyl N-[2-(2-ethoxy-ethylcarbamoyl)-ethyl]-butyramide (41.8% inhibition at 0.1 mM, purified enzyme) [Virga 2006]; 2,4-dihydroxy-3,3-dimethyl N-[2-(2-ethylsulfanylethylcarbamoyl)-ethyl]-butyramide (61.0% inhibition at 0.1 mM, purified enzyme) [Virga 2006]; 2,4-dihydroxy-3,3-dimethyl N-[2-(2-methylsulfanylethylcarbamoyl)-ethyl]-butyramide (49.7% inhibition at 0.1 mM, purified enzyme) [Virga 2006]; 2,4-dihydroxy-3,3-dimethyl N-[2-(2-morpholin-4-yl-ethylcarbamoyl)-ethyl]-butyramide (13.7% inhibition at 0.1 mM, purified enzyme) [Virga 2006]; 2,4-dihydroxy-3,3-dimethyl N-[2-(3,7-dimethylocta-2,6-dienylcarbamoyl)-ethyl]-butyramide (92.2% inhibition at 0.1 mM, purified enzyme) [Virga 2006]; 2,4-dihydroxy-3,3-dimethyl N-[2-(3-ethoxy-propylcarbamoyl)-ethyl]-butyramide (62.1% inhibition at 0.1 mM, purified enzyme) [Virga 2006]; 2,4-dihydroxy-3,3-dimethyl N-[2-(3-methylsulfanylpropylcarbamoyl)-ethyl]-butyramide (72.6% inhibition at 0.1 mM, purified enzyme) [Virga 2006]; 2,4-dihydroxy-3,3-dimethyl N-[2-(4-methoxy-benzylcarbamoyl)-ethyl]-3,3-dimethyl-butyramide (54.7% inhibition at 0.1 mM, purified enzyme) [Virga 2006]
Inhibitors (-) in Aspergillus nidulans: 2,4-dihydroxy-3,3-dimethyl N-[3-(4-benzyl-piperazin-1-yl)-3-oxo-propyl]-butyramide (15.9% inhibition at 0.1 mM, purified enzyme) [Virga 2006]; 2,4-dihydroxy-N-[2-(2-hydroxy-ethylcarbamoyl)-ethyl]-3,3-dimethyl-butyramide (25.9% inhibition at 0.1 mM, purified enzyme) [Virga 2006]; 2,4-dihydroxy-N-[2-(2-methoxy-ethylcarbamoyl)-ethyl]-3,3-dimethyl-butyramide (26.8% inhibition at 0.1 mM, purified enzyme) [Virga 2006]; 2,4-dihydroxy-N-[2-(3-hydroxy-propylcarbamoyl)-ethyl]-3,3-dimethyl-butyramide (i.e. pantothenol, 36.7% inhibition at 0.1 mM, purified enzyme) [Virga 2006]; 2,4-dihydroxy-N-[2-(3-methoxy-propylcarbamoyl)-ethyl]-3,3-dimethyl-butyramide (52.9% inhibition at 0.1 mM, purified enzyme) [Virga 2006]; no inhibition by (R)-4-(2-amino-4-hydroxy-3,3-dimethyl-butyrylamino)-butyric acid and (S)-4-(2,4-dihydroxy-3,3-dimethyl-butyrylamino)-butyric acid, structural features required for enzyme inhibition, overview [Virga 2006]; N-heptylpantothenamide [Virga 2006]; N-pentylpantothenamide [Virga 2006]
Subunits in Aspergillus nidulans: x * 46900, deduced from gene sequence [Calder 1999]
Molecular weight in Aspergillus nidulans: 46900 Da (x * 46900, deduced from gene sequence) [Calder 1999]
pH optimum in Aspergillus nidulans: 7.5 (assay at) [Virga 2006]
Temperature optimum in Aspergillus nidulans: 37 °C (assay at) [Virga 2006]
Names used in Aspergillus nidulans: PanK [Virga 2006]

Protein in Helicobacter pylori: gene coaX [Brand 2005]; studied in [Yang 2008]
Natural substrates and products in Helicobacter pylori: ATP + (R)-pantothenate -> ADP + (R)-4'-phosphopantothenate (first step in coenzyme A biosynthesis) [Brand 2005]
Substrates and products in Helicobacter pylori: ATP + (R)-pantothenate -> ADP + (R)-4'-phosphopantothenate [Brand 2005]; CTP + (R)-pantothenate -> CDP + (R)-4'-phosphopantothenate [Brand 2005]; GTP + (R)-pantothenate -> GDP + (R)-4'-phosphopantothenate [Brand 2005]; N-pentylpantothenate is no substrate, no activity with UTP or phosphoenolpyruvate as phosphoryl donors [Brand 2005]; ATP + pantothenate -> ? [Yang 2008]
Cofactors in Helicobacter pylori: ATP (can partially be substituted by CTP or GTP) [Brand 2005]; CTP (less active than ATP) [Brand 2005]; GTP (less active than ATP) [Brand 2005]
Metals and ions in Helicobacter pylori: KCl [Brand 2005]; Mg2+ [Brand 2005]
Activators (+) in Helicobacter pylori: enzyme is not affected by CoA or acetyl-CoA [Brand 2005]
Inhibitors (-) in Helicobacter pylori: no inhibition by N-pentylpantothenamide, enzyme is not affected by CoA or acetyl-CoA [Brand 2005]
KM in Helicobacter pylori: 0.101 mM for (R)-pantothenate (pH 7.6, 25°C) [Brand 2005]; 9.59 mM for ATP (pH 7.6, 25°C) [Brand 2005]
kcat in Helicobacter pylori: 2.09 s-1 for ATP (pH 7.6, 25°C) [Brand 2005]; 2.09 s-1 for (R)-pantothenate (pH 7.6, 25°C) [Brand 2005]
pH optimum in Helicobacter pylori: 7.6 (assay at) [Brand 2005]
Temperature optimum in Helicobacter pylori: 25 °C (assay at) [Brand 2005]
Cloning in Helicobacter pylori: gene coaX, gene cluster analysis, DNA and amino acid sequence determination and analysis, overexpression of N-terminally His6-tagged in Escherichia coli strain BL21(DE3) [Brand 2005]
Purification in Helicobacter pylori: recombinant N-terminally His6-tagged enzyme from Escherichia coli strain BL21(DE3) by nickel affinity chromatography [Brand 2005]
Names used in Helicobacter pylori: CoaX [Brand 2005]; the enzyme forms a type III pantothenate kinase [Brand 2005]; PanK [Brand 2005]; HpPanK-III [Yang 2008]

Protein in Thermotoga maritima: studied in [Yang 2006]; coaX (Q9WZY5) [Yang 2008]
Substrates and products in Thermotoga maritima: ATP + (R)-pantothenate -> ADP + (R)-4'-phosphopantothenate [Yang 2006]; ATP + pantothenate -> ADP + (R)-4'-phosphopantothenate [Yang 2008]
Cofactors in Thermotoga maritima: ATP [Yang 2006]
Inhibitors (-) in Thermotoga maritima: not inhibited by CoA or its thioesters [Yang 2006]
KM in Thermotoga maritima: 0.043 mM for (R)-pantothenate (in 100 mM HEPES, pH 7.6, 20 mM KCl, 10 mM MgCl2, 2 mM phosphoenolpyruvate, 0.3 mM NADH, 5 units of lactate dehydrogenase, 2.5 units of pyruvate kinase, and 0.00027 mM of the PanK-III protein, at 50°C) [Yang 2006]; 6.04 mM for ATP (in 100 mM HEPES, pH 7.6, 20 mM KCl, 10 mM MgCl2, 2 mM phosphoenolpyruvate, 0.3 mM NADH, 5 units of lactate dehydrogenase, 2.5 units of pyruvate kinase, and 0.00027 mM of the PanK-III protein, at 50°C) [Yang 2006]
kcat in Thermotoga maritima: 0.29 s-1 for (R)-pantothenate (in 100 mM HEPES, pH 7.6, 20 mM KCl, 10 mM MgCl2, 2 mM phosphoenolpyruvate, 0.3 mM NADH, 5 units of lactate dehydrogenase, 2.5 units of pyruvate kinase, and 0.00027 mM of the PanK-III protein, at 50°C) [Yang 2006]
Variants in Thermotoga maritima: D105E (less than 6% activity of the wild type enzyme) [Yang 2006]; D105N (less than 6% activity of the wild type enzyme) [Yang 2006]; D125E (less than 6% activity of the wild type enzyme) [Yang 2006]; D125N (less than 6% activity of the wild type enzyme) [Yang 2006]; D6E (less than 6% activity of the wild type enzyme) [Yang 2006]; D6N (less than 6% activity of the wild type enzyme) [Yang 2006]
Subunits in Thermotoga maritima: dimer (gel filtration, functional unit in solution) [Yang 2006]; hexamer (X-ray crystallography, in the crystal form) [Yang 2006]
Crystal structure in Thermotoga maritima: sitting drop vapour diffusion method with 15% polyethylene glycol 3350 [Yang 2006]; hanging drop vapor-diffusion method, crystal structures of PanK-III in complex with pantothenate, phosphopantothenate as well as a ternary complex structure of PanK-III with pantothenate and ADP [Yang 2008]
Cloning in Thermotoga maritima: expressed in Escherichia coli strain BL21(DE3) [Yang 2006]
Purification in Thermotoga maritima: nickel-nitrilotriacetic acid-agarose column chromatography and Resource Q column chromatography [Yang 2006]
Names used in Thermotoga maritima: PanK-III [Yang 2006]; type III pantothenate kinase [Yang 2006]; TmPanK-III [Yang 2008]

Protein in Bacillus subtilis: gene coaX [Brand 2005]; studied in [Ogata 2014]
Natural substrates and products in Bacillus subtilis: ATP + (R)-pantothenate -> ADP + (R)-4'-phosphopantothenate (first step in coenzyme A biosynthesis) [Brand 2005]; ATP + (R)-pantothenate -> ADP + (R)-4'-phosphopantothenate [Ogata 2014]
Substrates and products in Bacillus subtilis: ATP + (R)-pantothenate -> ADP + (R)-4'-phosphopantothenate (the enzyme is absolutely specific for ATP, no activity with CTP, GTP, UTP, or phosphoenolpyruvate as phosphoryl donors) [Brand 2005]; N-pentylpantothenate is no substrate [Brand 2005]
Cofactors in Bacillus subtilis: ATP (absolutely specific for) [Brand 2005]
Metals and ions in Bacillus subtilis: KCl [Brand 2005]; Mg2+ [Brand 2005]
Activators (+) in Bacillus subtilis: enzyme is not affected by CoA or acetyl-CoA [Brand 2005]
Inhibitors (-) in Bacillus subtilis: no inhibition by N-pentylpantothenamide, enzyme is not affected by CoA or acetyl-CoA [Brand 2005]
KM in Bacillus subtilis: 0.168 mM for (R)-pantothenate (pH 7.6, 25°C) [Brand 2005]; 3.05 mM for ATP (pH 7.6, 25°C) [Brand 2005]
kcat in Bacillus subtilis: 2.12 s-1 for ATP (pH 7.6, 25°C) [Brand 2005]; 2.12 s-1 for (R)-pantothenate (pH 7.6, 25°C) [Brand 2005]
pH optimum in Bacillus subtilis: 7.6 (assay at) [Brand 2005]
Temperature optimum in Bacillus subtilis: 25 °C (assay at) [Brand 2005]
Cloning in Bacillus subtilis: gene coaX, gene cluster analysis, DNA and amino acid sequence determination and analysis, overexpression of N-terminally His6-tagged in Escherichia coli strain BL21(DE3) [Brand 2005]
Purification in Bacillus subtilis: recombinant N-terminally His6-tagged enzyme from Escherichia coli strain BL21(DE3) by nickel affinity chromatography [Brand 2005]
Names used in Bacillus subtilis: CoaX [Brand 2005, Ogata 2014]; the enzyme forms a type III pantothenate kinase [Brand 2005]; PanK [Brand 2005]; CoaA [Ogata 2014]

References:
[Brown 1959] Brown, G.M. The metabolism of pantothenic acid (1959), J. Biol. Chem., 234, 370-378.
[Abiko 1972] Abiko, Y.; Ashida, S.I.; Shimizu, M. Purification and properties of D-pantothenate kinase from rat liver (1972), Biochim. Biophys. Acta, 268, 364-372.
[Shimizu 1973] Shimizu, S.; Kubo, K.; Tani, Y.; Ogata, K. Purification and properties of pantothenate kinase from brevibacterium ammoniagenes IFO 12071 (1973), Agric. Biol. Chem., 37, 2863-2870.
[Halvorsen 1982] Halvorsen, O.; Skrede, S. Regulation of the biosynthesis of CoA at the level of pantothenate kinase (1982), Eur. J. Biochem., 124, 211-215.
[Fisher 1985a] Fisher, M.N.; Robishaw, J.D.; Neely, J.R. The properties and regulation of pantothenate kinase from rat heart (1985), J. Biol. Chem., 260, 15745-15751.
[Fisher 1985b] Fisher, M.N.; Neely, J.R. Regulation of pantothenate kinase from various tissues of the rat (1985), FEBS Lett., 190, 293-296.
[Halvorsen 1986] Halvorsen, O.; Tverdal, S. Multiple molecular forms of rat liver pantothenate kinase (1986), Scand. J. Clin. Lab. Invest., 46, 67-70.
[Calder 1999] Calder, R.B.; Williams, R.S.; Ramaswamy, G.; Rock, C.O.; Campbell, E.; Unkles, S.E.; Kinghorn, J.R.; Jackowski, S. Cloning and characterization of a eukaryotic pantothenate kinase gene (panK) from Aspergillus nidulans (1999), J. Biol. Chem., 274, 2014-2020.
[Virga 2006] Virga, K.G.; Zhang, Y.M.; Leonardi, R.; Ivey, R.A.; Hevener, K.; Park, H.W.; Jackowski, S.; Rock, C.O.; Lee, R.E. Structure-activity relationships and enzyme inhibition of pantothenamide-type pantothenate kinase inhibitors (2006), Bioorg. Med. Chem., 14, 1007-1020.
[Brand 2005] Brand, L.A.; Strauss, E. Characterization of a new pantothenate kinase isoform from Helicobacter pylori (2005), J. Biol. Chem., 280, 20185-20188.
[Nicely 2007] Nicely, N.I.; Parsonage, D.; Paige, C.; Newton, G.L.; Fahey, R.C.; Leonardi, R.; Jackowski, S.; Mallett, T.C.; Claiborne, A. Structure of the type III pantothenate kinase from Bacillus anthracis at 2.0 A resolution: implications for coenzyme A-dependent redox biology (2007), Biochemistry, 46, 3234-3245.
[Yang 2006] Yang, K.; Eyobo, Y.; Brand, L.A.; Martynowski, D.; Tomchick, D.; Strauss, E.; Zhang, H. Crystal structure of a type III pantothenate kinase: insight into the mechanism of an essential coenzyme A biosynthetic enzyme universally distributed in bacteria (2006), J. Bacteriol., 188, 5532-5540.
[Li 2005] Li, Y.; Chang, Y.; Zhang, L.; Feng, Q.; Liu, Z.; Zhang, Y.; Zuo, J.; Meng, Y.; Fang, F. High glucose upregulates pantothenate kinase 4 (PanK4) and thus affects M2-type pyruvate kinase (Pkm2) (2005), Mol. Cell. Biochem., 277, 117-125.
[Yang 2008] Yang, K.; Strauss, E.; Huerta, C.; Zhang, H. Structural basis for substrate binding and the catalytic mechanism of type III pantothenate kinase (2008), Biochemistry, 47, 1369-1380.
[Paige 2008] Paige, C.; Reid, S.D.; Hanna, P.C.; Claiborne, A. The type III pantothenate kinase encoded by coaX is essential for growth of Bacillus anthracis (2008), J. Bacteriol., 190, 6271-6275.
[Rowan 2009] Rowan, A.S.; Nicely, N.I.; Cochrane, N.; Wlassoff, W.A.; Claiborne, A.; Hamilton, C.J. Nucleoside triphosphate mimicry: a sugar triazolyl nucleoside as an ATP-competitive inhibitor of B. anthracis pantothenate kinase (2009), Org. Biomol. Chem., 7, 4029-4036.
[Ogata 2014] Ogata, Y.; Katoh, H.; Asayama, M.; Chohnan, S. Role of prokaryotic type I and III pantothenate kinases in the coenzyme A biosynthetic pathway of Bacillus subtilis (2014), Can. J. Microbiol., 60, 297-305.
[Nurkanto 2018] Nurkanto, A.; Jeelani, G.; Yamamoto, T.; Naito, Y.; Hishiki, T.; Mori, M.; Suematsu, M.; Shiomi, K.; Hashimoto, T.; Nozaki, T. Characterization and validation of Entamoeba histolytica pantothenate kinase as a novel anti-amebic drug target (2018), Int. J. Parasitol. Drugs Drug Resist., 8, 125-136 .